Olfr902 (MGI:MGI:3030736)
Organism: Mus musculus
Type: Gene Ontology causal activity model

Annotated activities:
- Or8b43 acts causally upstream of or within G protein-coupled receptor signaling pathway [PMID 14611657]
- Or8b43 acts causally upstream of or within sensory perception of smell [PMID 14611657]
- Or8b43 has olfactory receptor activity [PMID 14611657]
Other statements:
- Or8b43 (located in membrane) [PMID 14611657]